Caption: Metabolic pathway for l-tryptophan and l-phenylalanine inoculated into Klebsiella sp. CK6 under nitrogen-limiting conditions.
Paper: Distinct Metabolites for Photoreactive l-Phenylalanine Derivatives in Klebsiella sp. CK6 Isolated from Rhizosphere of a Wild Dipterocarp Sapling. Lei Wang, et al. Molecules. 2013 Jul;18(7):8393-8401. PMC6270043, Scheme 1
Pathway figure: Metabolic pathway for l-tryptophan and l-phenylalanine inoculated into Klebsiella sp
